Text mining of the figure suggests these Homo sapiens genes: WIF1, DKK1, MMP7

Caption: The inhibition of the Wnt/β-catenin signaling pathway by WIF1. TCF, T-cell factor; LEF, lymphoid enhancer factor
Paper: WIF1 and DKK3 in prostate cancer: from molecular pathways to therapeutic targets: a narrative review. Zhiliang Xia, et al. Transl Androl Urol. 2024 Nov 28;13(11). PMC11650354, F1
Pathway figure: Inhibition of the Wnt/Beta-catenin signaling pathway by WIF1
